11-deoxy-16-phenoxy-17,18,19,20-tetranorprostaglandin E1
Rattus norvegicus, Comparative Toxicogenomics Database, MeSH C032405

11-deoxy-16-phenoxy-17,18,19,20-tetranorprostaglandin E1 results in increased phosphorylation of protein alternative form:
- Ptger3 (PMID 15937517)
